Pathway: UMP biosynthesis via salvage pathway
Organism: Staphylococcus epidermidis (strain ATCC 35984 / DSM 28319 / BCRC 17069 / CCUG 31568 / BM 3577 / RP62A)

Class: Pyrimidine metabolism

Sub-pathway: UMP from uracil
Step 1 of 1: Uracil phosphoribosyltransferase, gene upp (SERP1718), UniProt Q5HMB1, EC 2.4.2.9
  UMP + diphosphate = 5-phospho-alpha-D-ribose 1-diphosphate + uracil [RHEA:13017]
  Cofactors: Mg(2+)
  Regulation: Allosterically activated by GTP.
  Evidence for the pathway: by sequence model

Sub-pathway: UMP from uridine
Step 1 of 1: Uridine kinase, gene udk (SERP1175), UniProt Q5HNT9, EC 2.7.1.48
  uridine + ATP = UMP + ADP + H(+) [RHEA:16825]
  cytidine + ATP = CMP + ADP + H(+) [RHEA:24674]
  Location: Cytoplasm
  Evidence for the pathway: by sequence model
